# Kurarinol
KEGG compound C17444

[Properties]
  Formula: C26H32O7
  Exact mass: 456.2148
  Mol weight: 456.5281

[Classification]
  Lipids > PK  Polyketides > PK12 Flavonoids > PK1214 Flavanones

[Cross-references]
  PubChem: 96023794
  ChEBI: 81093
  NIKKAJI: J9.925B
